Reaction: 2 glutathione (MNXM490899) + Protein-Disulfides (MNXM680848) = Protein-Dithiols (MNXM680849)
Not balanced or not checked.

The same reaction in each source database:
- ModelSEED: 2 GSH + Protein-Disulfides = Protein-Dithiols

Names: protein-disulfide reductase (glutathione)
EC numbers: 1.8.4.2 (protein-disulfide reductase (glutathione))
Source identifiers: ModelSEED rxn41172
MetaNetX MNXR183894
